Pathway figure: Model depicting proposed roles of PTEN, Shc, and FAK in integrin- and growth factor–mediated cell motility
Paper: Shc and Fak Differentially Regulate Cell Motility and Directionality Modulated by Pten. Jianguo Gu, et al. J Cell Biol. 1999 Jul 26;146(2):389-404. PMC2156182, F11

Caption: Model depicting proposed roles of PTEN, Shc, and FAK in integrin- and growth factor–mediated cell motility. Integrin and growth factors can collaboratively or separately stimulate the Shc-MAP kinase pathway. Integrin receptor engagement with fibronectin stimulates both FAK and Shc phosphorylation, and each initiates a distinct downstream signaling pathway activating either persistent movement or random migration; these pathways are additive. PTEN inhibits integrin-mediated FAK and Shc phosphorylation by direct dephosphorylation, thereby inhibiting cell migration and spreading. This model depicts at least two pathways for downstream regulation of cell migration in U-87MG cells: one involving Shc to a MAP kinase pathway producing random motility and the other a FAK to p130Caspathway involving directional migration. For activation of the Shc random motility pathway, the contributions of integrins compared with serum growth factors were estimated to be roughly 40 versus 60% in these cells, as determined by a putative integrin-specific Shc mutant. It should also be noted, however, that higher levels of FAK overexpression can activate FAK and affect the Shc pathway in 293 cells as described (, and this study; dashed lines). Summation of these regulatory processes controls the speed and the directionality of cell migration.
